Pathway figure: BMSCs participate in brain regulation through autologous transplantation, secretion of trophic factors, and inhibition of inflammatory factors
Paper: Bone-Derived Factors: Regulating Brain and Treating Alzheimer’s Disease. Qiao Guan, et al. Biology (Basel). 2025 Sep;14(9). PMC12467821, F2
Text mining of the figure suggests these Homo sapiens genes: BDNF, NGF, EGR1, RELB

Caption: BMSCs participate in brain regulation through autologous transplantation, secretion of trophic factors, and inhibition of inflammatory factors. Transplanted BMSCs exhibit the capacity to differentiate into astrocytes, choline acetyltransferase neurons, and oligodendrocytes, thereby contributing to the regulation of brain function. Concurrently, BMSC transplantation enhances superoxide dismutase activity in the hippocampus by upregulating PSD95 and Egr1 expression, consequently ameliorating hippocampal cognitive function. Furthermore, BMSCs play a pivotal role in brain regulation through the action of BDNF, VEGF, and NGF. BDNF, firstly, suppresses the expression of pro-inflammatory cytokines (TNF-α, IFN-γ, IL-1β, IL-6) and promotes the expression of anti-inflammatory cytokines (IL-4, IL-10, TGF-β, IL-11). Additionally, BDNF mitigates neuronal apoptosis and fosters neuronal differentiation and proliferation. Secondly, VEGF orchestrates brain capillary production. Moreover, NGF facilitates neural-like cell differentiation, participates in the restoration of injured brain microvascular cells, downregulates the pro-inflammatory cytokine TNF-α, and inhibits the TNF-α/RelB pathway to mitigate inflammatory responses. The green arrow indicates promotion, while the red arrow indicates inhibition
